ADNP (activity dependent neuroprotector homeobox)
Homo sapiens, CollecTRI

Content: signed transcription factor to target gene interactions collected from curated and text-mined resources

Activated targets (1):
- BECN1 (beclin 1): SIGNOR; PMID 24365867
